SLC25A17
Organism: Homo sapiens
Identifier: O43808
Protein name: Peroxisomal membrane protein PMP34

Regulation collected from pathway and interaction resources:
1. Binding partners, no direction known: PEX19 [HINT, HPRD, IntAct, Lit-BM-17, SPIKE; PMID 10704444, 11402059, 14709540, 16189514]

Intercellular roles and location: intracellular, receptor, transmembrane